A KEGG ortholog group

Functional classification:
  KEGG Orthology (KO) > Brite Hierarchies > Viral protein families > Viral proteins
  Viral proteins > dsDNA viruses > Autographa californica nuclear polyhedrosis virus

The ortholog described above: Alphabaculovirus/Betabaculovirus non-sulfated chondroitin lyase E66
KEGG ortholog K26445
Symbol: P79
EC: 4.2.2.-

References:
  Hong T et al. Transcription, translation, and cellular localization of PDV-E66: a structural protein of the PDV envelope of Autographa californica nuclear polyhedrosis virus. Virology 204:210-22 (1994) PMID:8091653
  Sugiura N et al. Baculovirus envelope protein ODV-E66 is a novel chondroitinase with distinct substrate specificity. J Biol Chem 286:29026-29034 (2011) doi:10.1074/jbc.M111.251157
